Reaction: Fe(2+) + Ferricytochrome c = Fe(3+) + Ferrocytochrome c
Mass and charge balanced.
Compounds:
- Fe(2+) (MNXM1370983; chebi:29033), Fe, charge 2, SMILES [Fe+2]
- Ferricytochrome c (MNXM731952; keggC:C00125), C42H44FeN8O8S2*4, charge 1, SMILES [*]NC(=O)[C@H](CSC(C)C1=C(C)/C2=C/C3=C(C(C)SC[C@H](NC([*])=O)C(=O)N[*])C(C)=C4/C=C5\N=C(/C=C6C(/CCC(=O)O)=C(C)/C(=C/C1=N2)N/6[Fe+]N43)C(CCC(=O)O)=C5C)NC([*])=O
- Fe(3+) (MNXM1370984; chebi:29034), Fe, charge 3, SMILES [Fe+3]
- Ferrocytochrome c (MNXM731957; keggC:C00126), C42H44FeN8O8S2*4, charge 0, SMILES [*]NC(=O)[C@H](CSC(C)C1=C(C)/C2=C/C3=C(C(C)SC[C@H](NC([*])=O)C(=O)N[*])C(C)=C4/C=C5\N=C(/C=C6C(/CCC(=O)O)=C(C)/C(=C/C1=N2)N/6[Fe]N43)C(CCC(=O)O)=C5C)NC([*])=O

The same reaction in each source database:
- KEGG: Ferrocytochrome c + Fe3+ <=> Ferricytochrome c + Fe2+

Names: ferrocytochrome-c:Fe3+ oxidoreductase
EC numbers: 1.9.98.1 (Transferred entry: 1.16.2.1)
Source identifiers: KEGG R05318
MetaNetX MNXR151861
